MNXR184482: alcohol O-acetyltransferase

Reaction: benzoyl-CoA (MNXM1363941) + butan-1-ol (MNXM3230) = CoA (MNXM727276) + butyl benzoate (MNXM818452)
Mass and charge balanced.
EC numbers: 2.3.1.84 (alcohol O-acetyltransferase)

The same reaction in each source database:
- MetaCyc RXN-18667: benzoyl-CoA + butan-1-ol => butyl benzoate + coenzyme A
- Rhea 64636: butan-1-ol + benzoyl-CoA = butyl benzoate + CoA
- ModelSEED rxn42200: Benzoyl-CoA + n-Butanol = CoA + butyl benzoate
